Organism: Pseudomonas aeruginosa PAO1
Location: Cytoplasmic
General function: metabolic process
Specific function: catalytic activity

## Reactions
Odd-Straight-Chain-234-Sat-FA + ATP + coenzyme A => Odd-Saturated-Fatty-Acyl-CoA + AMP + diphosphate
3-Methyl-Saturated-Fatty-Acids + coenzyme A + ATP => 3-Methyl-Saturated-Fatty-Acyl-CoA + AMP + diphosphate
Long-Chain-Fatty-Acids + coenzyme A + ATP => Long-Chain-Acyl-CoAs + diphosphate + AMP
CPD66-39 + coenzyme A + ATP => Saturated-Fatty-Acyl-CoA + diphosphate + AMP
R2OH-Straight-Chain-234-Sat-FA + ATP + coenzyme A => R2-2OH-Straight-Chain-234-Sat-FA-CoA + AMP + diphosphate
2-Me-Branched-234-Sat-FA + coenzyme A + ATP => 2-Me-Branched-234-Sat-Fatty-Acyl-CoA + diphosphate + AMP

## Gene Ontology
Function: catalytic activity
Process: metabolic process

Protein: probable medium-chain acyl-CoA ligase probable acyl-CoA synthetase (PA3924)